MNXR144325: transketolase

Reaction: aldehydo-D-ribose 5-phosphate + L-xylulose = D-sedoheptulose 7-phosphate + glyceraldehyde
Mass and charge balanced.
Compounds:
- aldehydo-D-ribose 5-phosphate (MNXM1363911; chebi:58273), C5H9O8P, charge -2, SMILES O=C[C@H](O)[C@H](O)[C@H](O)COP(=O)([O-])[O-]
- L-xylulose (MNXM1371095; chebi:17399), C5H10O5, charge 0, SMILES O=C(CO)[C@H](O)[C@@H](O)CO
- D-sedoheptulose 7-phosphate (MNXM733314; chebi:57483), C7H13O10P, charge -2, SMILES O=C(CO)[C@@H](O)[C@H](O)[C@H](O)[C@H](O)COP(=O)([O-])[O-]
- glyceraldehyde (MNXM8672; chebi:5445), C3H6O3, charge 0, SMILES O=CC(O)CO
EC numbers: 2.2.1.1 (transketolase)

The same reaction in each source database:
- SABIO-RK 10518: D-Sedoheptulose 7-phosphate + Glyceraldehyde = D-Ribose 5-phosphate + Xylulose
